torularhodin
Rattus norvegicus, Comparative Toxicogenomics Database, MeSH C078923

Interactions in context:
- torularhodin inhibits the reaction [Hydrogen Peroxide results in increased expression of GSK3B mRNA] (PMID 25975093)
- torularhodin inhibits the reaction [Hydrogen Peroxide results in decreased expression of HMOX1 mRNA] (PMID 25975093)
- torularhodin inhibits the reaction [Hydrogen Peroxide results in increased expression of KEAP1 mRNA] (PMID 25975093)
- torularhodin inhibits the reaction [Hydrogen Peroxide results in decreased expression of NFE2L2 mRNA] (PMID 25975093)
- torularhodin inhibits the reaction [Hydrogen Peroxide results in decreased expression of NQO1 mRNA] (PMID 25975093)

Effects on cell and tissue processes:
- torularhodin inhibits the reaction [Hydrogen Peroxide results in increased positive regulation of intrinsic apoptotic signaling pathway in response to hydrogen peroxide], in PC12 Cells (PMID 25975093)
- torularhodin inhibits the reaction [Hydrogen Peroxide results in increased positive regulation of oxidative stress-induced neuron intrinsic apoptotic signaling pathway], in PC12 Cells (PMID 25975093)
